One subsystem of OptFlux repository model iNJ661m, a genome-scale metabolic model of Mycobacterium tuberculosis H37Rv: 11 reactions and 8 genes.

1. D alanine D alanine ligase reversible, EC 6.3.2.4
   2 D-Alanine + ATP ⇌ ADP + D-Alanyl-D-alanine + H + Phosphate  (cytoplasm)
   Genes: ddlA

2. alanine racemase, EC 5.1.1.1
   L-Alanine ⇌ D-Alanine  (cytoplasm)
   Genes: alr

3. L alanine transaminase, EC 2.6.1.2
   2-Oxoglutarate + L-Alanine ⇌ L-Glutamate + Pyruvate  (cytoplasm)

4. B alanine pyruvate aminotransferase, EC 2.6.1.18
   beta-Alanine + Pyruvate ⇌ L-Alanine + Malonate-semialdehyde  (cytoplasm)

5. argininosuccinate lyase, EC 4.3.2.1
   N-omega-L-Arginino-succinate ⇌ L-Arginine + Fumarate  (cytoplasm)
   Genes: argH

6. L aspartate oxidase, EC 1.5.99
   L-Aspartate + Fumarate → H + Iminoaspartate + Succinate  (cytoplasm)
   Genes: nadB

7. argininosuccinate synthase, EC 6.3.4.5
   L-Aspartate + ATP + L-Citrulline → AMP + N-omega-L-Arginino-succinate + H + Diphosphate  (cytoplasm)
   Genes: argG

8. L asparaginase, EC 3.5.1.1, 3.5.1.38, 3.5.5.4
   L-Asparagine + H2O → L-Aspartate + Ammonium  (cytoplasm)
   Genes: ansA

9. asparagine synthase glutamine hydrolysing, EC 6.3.5.4
   L-Aspartate + ATP + L-Glutamine + H2O → AMP + L-Asparagine + L-Glutamate + H + Diphosphate  (cytoplasm)
   Genes: asnB

10. aspartate 1 decarboxylase, EC 4.1.1.11, 4.1.1.15
   L-Aspartate + H → beta-Alanine + CO2  (cytoplasm)
   Genes: panD

11. L aspartate oxidase, EC 1.4.3.16, 1.4.3.2
   L-Aspartate + H2O + O2 → Hydrogen-peroxide + Ammonium + Oxaloacetate  (cytoplasm)
   Genes: nadB

Subsystem: Alanine and Aspartate Metabolism